CP mutation
KEGG variant 1356v1, Homo sapiens
Type: Loss of function
Gene: CP  ceruloplasmin

[Variations]
- mutations; OmimVar: 117700

[Networks]
- Ferroptosis (nt06525)

[Diseases]
- Aceruloplasminemia (H02206)

[References]
- Kono S. Aceruloplasminemia: an update. Int Rev Neurobiol 110:125-51 (2013) doi:10.1016/B978-0-12-410502-7.00007-7
- Liu Z et al. Molecular Functions of Ceruloplasmin in Metabolic Disease Pathology. Diabetes Metab Syndr Obes 15:695-711 (2022) doi:10.2147/DMSO.S346648
